Pathway: thiamine diphosphate biosynthesis
Organism: Shewanella loihica (strain ATCC BAA-1088 / PV-4)

Class: Cofactor biosynthesis

Member: Phosphomethylpyrimidine synthase, gene thiC (Shew_2096), UniProt A3QER4, EC 4.1.99.17
  5-amino-1-(5-phospho-beta-D-ribosyl)imidazole + S-adenosyl-L-methionine = 4-amino-2-methyl-5-(phosphooxymethyl)pyrimidine + CO + 5'-deoxyadenosine + formate + L-methionine + 3 H(+) [RHEA:24840]
  Cofactors: [4Fe-4S] cluster
  Evidence for the pathway: by sequence model
Member: Thiazole synthase, gene thiG (Shew_2092), UniProt A3QER0, EC 2.8.1.10
  [ThiS sulfur-carrier protein]-C-terminal-Gly-aminoethanethioate + 2-iminoacetate + 1-deoxy-D-xylulose 5-phosphate = [ThiS sulfur-carrier protein]-C-terminal Gly-Gly + 2-[(2R,5Z)-2-carboxy-4-methylthiazol-5(2H)-ylidene]ethyl phosphate + 2 H2O + H(+) [RHEA:26297]
  Location: Cytoplasm
  Function: Catalyzes the rearrangement of 1-deoxy-D-xylulose 5-phosphate (DXP) to produce the thiazole phosphate moiety of thiamine. Sulfur is provided by the thiocarboxylate moiety of the carrier protein ThiS. In vitro, sulfur can be provided by H(2)S.
  Evidence for the pathway: by sequence model
Member: tRNA sulfurtransferase, gene thiI (Shew_2766), UniProt A3QGN4, EC 2.8.1.4
  [ThiI sulfur-carrier protein]-S-sulfanyl-L-cysteine + a uridine in tRNA + 2 reduced [2Fe-2S]-[ferredoxin] + ATP + H(+) = [ThiI sulfur-carrier protein]-L-cysteine + a 4-thiouridine in tRNA + 2 oxidized [2Fe-2S]-[ferredoxin] + AMP + diphosphate [RHEA:24176]
  [ThiS sulfur-carrier protein]-C-terminal Gly-Gly-AMP + S-sulfanyl-L-cysteinyl-[cysteine desulfurase] + AH2 = [ThiS sulfur-carrier protein]-C-terminal-Gly-aminoethanethioate + L-cysteinyl-[cysteine desulfurase] + A + AMP + 2 H(+) [RHEA:43340]
  Location: Cytoplasm
  Evidence for the pathway: by sequence model
